Automatic matches of the figure's words to Homo sapiens gene names (unchecked): RALGDS, PDK1, GRB2, RASSF1

Caption: Signaling pathways downstream of RAS and potential targets. RAS directly activates the mitogen activated protein kinase (MAPK) cascade, through phosphorylation of Raf (Rapidly accelerated fibro sarcoma) which in turn phosphorylates MEK (Mitogen activated protein kinase kinase), which then phosphorylates MAPK. On the other hand, it also interacts with the PI3K (Phosphatidylinositol-4,5-Bisphosphate 3-Kinase)/AKT (serine/threonine protein kinase) pathway, either by PI3K interaction or through RAC1 which in turn activates p21-activated kinase (PAK), an AKT interacting protein. RAS also activates the RAL (RAS like proto-oncogene) which is involved in various steps of membrane trafficking. The PLCs (Phospholipase C) along with RINI/ABL plays important role in cytoskeletal remodeling. The activation of NORE1/RASSF1 is involved in cell cycle arrest and apoptosis.
Paper: Therapeutic Targets of KRAS in Colorectal Cancer. Shafia Rahman, et al. Cancers (Basel). 2021 Dec;13(24):6233. PMC8699097, F1
Pathway figure: Therapeutic Targets of KRAS in Colorectal Cancer
